MNXR163641: rhamnopyranosyl-N-acetylglucosaminyl-diphospho-decaprenol beta-1,4/1,5-galactofuranosyltransferase

Reaction: Glycolipid 3 (MNXM1096724) + UDP-alpha-D-galactofuranose (MNXM1096729) = Glycolipid 4 (MNXM1096725) + UDP (MNXM1102130)
Not balanced or not checked.
Compounds:
- Glycolipid 3 (MNXM1096724; keggG:G13120)
- UDP-alpha-D-galactofuranose (MNXM1096729; keggG:G13125)
- Glycolipid 4 (MNXM1096725; keggG:G13121)
- UDP (MNXM1102130; keggG:G10619)
EC numbers: 2.4.1.287 (rhamnopyranosyl-N-acetylglucosaminyl-diphospho-decaprenol beta-1,4/1,5-galactofuranosyltransferase)

The same reaction in each source database:
- KEGG R12079: UDP-alpha-D-galactofuranose + Glycolipid 3 <=> UDP + Glycolipid 4
